Organism: Rattus norvegicus
Source: miRTarBase
Content: experimentally tested microRNA to target interactions; genes are those of the organism named

Repressed targets with strong evidence (2):
- Myc (MYC proto-oncogene, bHLH transcription factor): immunohistochemistry, Microarray, qRT-PCR, Western blot, Other; PMID 19167416
- Prmt5 (protein arginine methyltransferase 5): immunohistochemistry, Microarray, qRT-PCR, Western blot, Other; PMID 19167416

microRNA: hsa-miR-18a-5p
